EC 2.4.1.307: UDP-Gal:alpha-D-GalNAc-1,3-alpha-D-GalNAc-diphosphoundecaprenol beta-1,3-galactosyltransferase (BRENDA)
Reaction: UDP-alpha-D-galactose + alpha-D-GalNAc-(1->3)-alpha-D-GalNAc-diphospho-ditrans,octacis-undecaprenol = UDP + beta-D-Gal-(1->3)-alpha-D-GalNAc-(1->3)-alpha-D-GalNAc-diphospho-ditrans,octacis-undecaprenol
Class: Transferases > Glycosyltransferases > Hexosyltransferases
Synonyms: WbnJ

Woodward, R.; Yi, W.; Li, L.; Zhao, G.; Eguchi, H.; Sridhar, P.R.; Guo, H.; Song, J.K.; Motari, E.; Cai, L.; Kelleher, P.; Liu, X.; Han, W.; Zhang, W.; Ding, Y.; Li, M.; Wang, P.G. In vitro bacterial polysaccharide biosynthesis: defining the functions of Wzy and Wzz (2010), Nat. Chem. Biol., 6, 418-423.
Organisms: Escherichia coli
Function: physiological function (the enzyme is involved in the the biosynthesis of the O-polysaccharide repeating unit of Escherichia coli serotype O86)